Class: transporter

Ligands:
Approved drug: sildenafil (inhibitor, inhibition; pKi 5.9; human; PMID 22380603)
compound 2 [PMID: 22380603] (inhibitor, inhibition; pKi 7.2; human; PMID 22380603)

Target: ABCC5
Family: ABCC subfamily
Genes: human ABCC5; mouse Abcc5; rat Abcc5